# FOXD3 (forkhead box D3)

Organism: Homo sapiens
Source: CollecTRI
Content: signed transcription factor to target gene interactions collected from curated and text-mined resources

Activated targets (14):
- CAPN6 (calpain 6): ExTRI, NTNU curated, TRRUST (sign from the factor's usual mode); PMID 21255642
- CNBP (CCHC-type zinc finger nucleic acid binding protein): GEREDB (sign from the factor's usual mode); PMID 19830785
- CYFIP2 (cytoplasmic FMR1 interacting protein 2): TRRUST; PMID 23058321
- FOXA1 (forkhead box A1): ExTRI, NTNU curated; PMID 11891324
- FOXA2 (forkhead box A2): ExTRI, NTNU curated; PMID 11891324
- IL10 (interleukin 10): CytReg; PMID 27995618
- NANOG (Nanog homeobox): GEREDB (sign from the factor's usual mode); PMID 16790525, 17211451
- NDRG1 (N-myc downstream regulated 1): ExTRI, NTNU curated, TRRUST; PMID 24269992
- NODAL (nodal growth differentiation factor): GEREDB; PMID 17092955
- POU5F1 (POU class 5 homeobox 1): ExTRI, GEREDB, NTNU curated; PMID 16790525
- RARB (retinoic acid receptor beta): TRRUST; PMID 23058321
- RND3 (Rho family GTPase 3): ExTRI, NTNU curated, TRRUST (sign from the factor's usual mode); PMID 21478267
- SPP1 (secreted phosphoprotein 1): ExTRI, NTNU curated, TRRUST; PMID 11891324
- ZNF175 (zinc finger protein 175): ExTRI, GEREDB, NTNU curated, TFactS, TRRUST (sign from the factor's usual mode); PMID 19034670

Repressed targets (1):
- MITF (melanocyte inducing transcription factor): ExTRI, NTNU curated, TRRUST; PMID 19403660, 21519923
